ZDB-PUB-180508-3 brain vascular development, tie1 and tie1-antisense
Organism: Danio rerio
Type: Gene Ontology causal activity model
Gene products: lnc.tie1

Activities:
1. activity of lnc.tie1 [PMID 29724820]
   is causally upstream of or within blood vessel development [PMID 29724820]